# cyclic nucleotide gated
Organism: Homo sapiens
Source: HGNC, functional category of intercellular communication
Parent category: ion channel

Members (10):
- CNGA1, CNGA2, CNGA3, CNGA4, CNGB1, CNGB3, HCN1, HCN2, HCN3, HCN4